ts (ZFIN:ZDB-GENE-131004-3)
Organism: Danio rerio
Type: Gene Ontology causal activity model

Annotated activities:
- ZDB-GENE-131004-3 acts causally upstream of or within developmental pigmentation [mutant phenotype: PMID 23639161]
- ZDB-GENE-131004-3 acts causally upstream of or within pigmentation [mutant phenotype: PMID 23639161]
- ZDB-GENE-131004-3 acts causally upstream of or within eye pigmentation [mutant phenotype: PMID 23639161]